EC 2.4.2.8: hypoxanthine phosphoribosyltransferase (BRENDA) (part 4 of 13)

Activators (+):
- activation by substrate and product IMP, reversibly destabilizes the enzyme; Plasmodium falciparum [Raman 2005]
- hypoxanthine phosphoribosyltransferase activity is unaffected by AMP; Methanococcus voltae [Bowen 1996]
- not activated by GMP or XMP; Plasmodium falciparum [Roy 2015b]
- acetate (slightly activating); Salmonella enterica subsp. enterica serovar Typhimurium, Escherichia coli [Hochstadt 1978]
- GMP (0.05 mM, at least 2fold stimulation, hypoxanthine phosphoribosyltransferase activity); Methanococcus voltae [Bowen 1996]
- IMP; Plasmodium falciparum [Roy 2015a]
- IMP (0.2 mM, at least 2fold stimulation, hypoxanthine phosphoribosyltransferase activity); Methanococcus voltae [Bowen 1996]
- IMP (activates the enzyme, activating effects on wild-type and mutant enzymes, overview. Upon activation of the mutants with IMP, the lag phase disappears, while an increase in the specific activity values appears. Although activation of wild-type and mutants by IMP increases their catalytic efficiency by about 100fold, it is found that the kcat/Km values for the mutants drop by 5.7 to 75fold when compared with the wild-type enzyme); Plasmodium falciparum [Roy 2016]
- IMP (activation with IMP results primarily in an increase in kcat, which is 3-5fold in the case of hypoxanthine and xanthine phosphoribosylation and more than 10fold in the case of guanine phosphoribosylation); Plasmodium falciparum [Roy 2015b]
- phosphate (the tetrameric enzyme activity increases in phosphate buffer, while the dimeric state, which occurs when excess magnesium ions are removed, is unable to be rapidly activated by phosphate and magnesium. Phosphate alone cannot activate the enzyme, magnesium ions are also required); Mycobacterium tuberculosis [Eng 2017]

Inhibitors (-):
- EcHPRT inhibitor design, synthesis and optimization. Several acyclic nucleoside phosphonates (ANPs) have previously been identified as inhibitors of EcXGPRT and EcHPRT, and the most potent of these have Ki values as low as 10 nM for EcXGPRT and 0.8 mM for EcHPRT. Inhibitors binding structures, detailed overview; Escherichia coli [Eng 2016]
- cytotoxicity studies using human lung carcinoma A549 cells at 37°C. The binding site for the 5'-phosphate is located at residues 132-141. No inhibition by (R)-9-[2-(phosphonomethoxy)propyl]hypoxanthine; Homo sapiens [Keough 2009]
- design of Plasmodium vivax hypoxanthine-guanine phosphoribosyltransferase inhibitors as potential antimalarial therapeutics, rational structure-based methods, binding structure and comparison to the human enzyme, overview; Homo sapiens [Keough 2018]
- design of Plasmodium vivax hypoxanthine-guanine phosphoribosyltransferase inhibitors as potential antimalarial therapeutics, rational structure-based methods, overview; design of Plasmodium vivax hypoxanthine-guanine phosphoribosyltransferase inhibitors as potential antimalarial therapeutics, rational structure-based methods, overview; Plasmodium falciparum [Keough 2018]
- guanine phosphoribosyltransferase activity: IMP and AMP are not inhibitory at concentrations up to 0.6 mM, adenine and xanthine are not inhibitory at concentrations up to 0.5 mM. Adenine and xanthine do not inhibit hypoxanthine phosphoribosyltransferase activity; Methanococcus voltae [Bowen 1996]
- mechanism of product inhibition; no inhibition by ADP, ATP, dAMP, UMP, and UTP; Schizosaccharomyces pombe [Nagy 1977]
- no effect of iodoacetate, phenylglyoxal, p-chloromercuribenzoate, acetic anhydride, ethyl dimethylaminopropylcarbodiimide/ammonium acetate, and diisopropyl fluorophosphate; Leishmania donovani [Jardim 1997]
- no inhibition by EGTA; Plasmodium falciparum [Mbewe 2007]
- overview: inhibition constant of purines and purine analogs; Escherichia coli [Miller 1972]
- product inhibition study, the substrates/products protect the enzyme against digestion by trypsin, especially hypoxanthine with diphosphate; Trypanosoma cruzi [Wenck 2004]
- spectrometric enzyme-inhibitor binding analysis, molecular docking and molecular dynamics studies, computational binding affinity analysis, binding mode and kinetics, overview. Iso-mukaadial acetate and ursolic acid acetate ligands are docked into the binding sites of Plasmodium falciparum and human hypoxanthine-guanine phosphoribosyl transferases protein using the glide docking module, binding structure comparisons; Plasmodium falciparum [Opoku 2019]
- structural differences between the Tbr and human enzymes suggest that selective inhibitors for the Tbr enzyme can be designed. Crystal structures of the enzyme in complex with GMP and IMP and with three acyclic nucleoside phosphonate (ANP) inhibitors are determined. Evaluation of acyclic nucleoside phosphonate inhibitors, overview; Trypanosoma brucei brucei [Teran 2016]
- synthesis and evaluation of asymmetric acyclic nucleoside bisphosphonates as inhibitors of Plasmodium falciparum hypoxanthine-guanine-(xanthine) phosphoribosyltransferase. Low Ki values are achieved by inserting an extra carbon atom in the linker connecting the N9 atom of guanine to one of the phosphonate groups; Plasmodium falciparum [Spacek 2017]
- synthesis and evaluation of asymmetric acyclic nucleoside bisphosphonates as inhibitors of human hypoxanthine-guanine phosphoribosyltransferase; Homo sapiens [Spacek 2017]
- the activity of HGXPRTase was unaffected by the triphosphates ATP, GTP, CTP or UTP; Saccharolobus solfataricus [Hansen 2014]
- the antimicrobial activity of acyclic nucleoside phosphonates (ANP) prodrugs diethyl (2R,15S)-7-[2-(2-amino-6-oxo-1,6-dihydro-9H-purin-9-yl)ethyl]-2-benzyl-4,13-bis[[(2S)-1-ethoxy-1-oxo-3-phenylpropan-2-yl]amino]-10-(2-hydroxyethyl)-4,13-dioxo-15-(2-phenylethyl)-3,7,10,14-tetraaza-4lambda5,13lambda5-diphosphahexadecane-1,16-dioate and diethyl (2R,15S)-2-benzyl-4,13-bis[[(2S)-1-ethoxy-1-oxo-3-phenylpropan-2-yl]amino]-10-(2-hydroxyethyl)-4,13-dioxo-7-[2-(6-oxo-1,6-dihydro-9H-purin-9-yl)ethyl]-15-(2-phenylethyl)-3,7,10,14-tetraaza-4lambda5,13lambda5-diphosphahexadecane-1,16-dioate is not attributable to inhibition of HGPRT; Mycolicibacterium smegmatis [Knejzlik 2020]
- (1S)-1-(9-deazaguanin-9-yl)-1,4-dideoxy-1,4-imino-D-ribitol 5-phosphate; Homo sapiens, Plasmodium falciparum [Keough 2009]
- (1S)-1-(9-deazahypoxanthin-9-yl)-1,4-dideoxy-1,4-imino-D-ribitol 5-phosphate; Homo sapiens, Plasmodium falciparum [Keough 2009]
- (2-[(2,3-dihydroxypropyl)[2-(6-oxo-1,6-dihydro-9H-purin-9-yl)ethyl]amino]ethyl)phosphonic acid; Escherichia coli [Eng 2016]
- (2-[(3R,4R)-3-(2-amino-6-oxo-1,6-dihydro-9H-purin-9-yl)-4-[(2R)-2-hydroxy-2-phosphonoethoxy]pyrrolidin-1-yl]-2-oxoethyl)phosphonic acid (enzyme-bound crystal structure analysis); Homo sapiens [Keough 2018]
- (2-[(3R,4R)-3-(2-amino-6-oxo-1,6-dihydro-9H-purin-9-yl)-4-[(2R)-2-hydroxy-2-phosphonoethoxy]pyrrolidin-1-yl]-2-oxoethyl)phosphonic acid (enzyme-bound crystal structure analysis; enzyme-bound crystal structure analysis); Plasmodium falciparum [Keough 2018]
- (2-[3-(8-bromoguanin-9-yl)-2-(2-(bishydroxyphosphoryl)-ethoxy)propoxy]ethyl)phosphonic acid; Homo sapiens, Plasmodium falciparum [Spacek 2017]
- (2-[[(3R,4R)-4-(6-oxo-1,6-dihydro-9H-purin-9-yl)-1-(phosphonoacetyl)pyrrolidin-3-yl]oxy]ethyl)phosphonic acid; Homo sapiens, Plasmodium falciparum [Keough 2018]
- (2-[[2-(2-amino-6-oxo-1,6-dihydro-9H-purin-9-yl)ethyl][2-(2-phosphonoethoxy)ethyl]amino]ethyl)phosphonic acid; Escherichia coli [Eng 2016]
- (3-[[(4-oxo-4,5-dihydro-3H-pyrrolo[3,2-d]pyrimidin-7-yl)methyl]amino]propyl)phosphonic acid (competitive. 466fold lower affinity for human enzyme. Treatment of cultured parasites with the bis-pavalate of the inhibitor as a prodrug inhibits growth with an IC50 of 45 microM); Plasmodium falciparum [Hazleton 2012]
- (3-hydroxy-2-[[([4-hydroxy-5H-pyrrolo[3,2-d]pyrimidin-7-yl]methyl)amino]methyl]propyl)phosphonic acid; Homo sapiens, Plasmodium falciparum [Clinch 2013]
- ([2-[(2-amino-6-oxo-1,6-dihydro-9H-purin-9-yl)methyl]-3-(2-phosphonoethoxy)propoxy]methyl)phosphonic acid; Homo sapiens, Plasmodium falciparum [Spacek 2017]
- ([2-[(6-oxo-1,6-dihydro-9H-purin-9-yl)methyl]-3-(2-phosphonoethoxy)propoxy]methyl)phosphonic acid; Homo sapiens, Plasmodium falciparum [Spacek 2017]
- ([3-(7-deazaguanine-9-yl)-2-((2-phosphonoethoxy)methyl)propoxy]methyl)phosphonic acid (sodium salt); Homo sapiens, Plasmodium falciparum [Spacek 2017]
- ([3-(7-deazahypoxanthine-9-yl)-2-((2-phosphonoethoxy)methyl)propoxy]methyl)phosphonic acid (sodium salt); Homo sapiens, Plasmodium falciparum [Spacek 2017]
- ([3-(8-bromoguanine-9-yl)-2-((2-phosphonoethoxy)methyl)propoxy]methyl)phosphonic acid (sodium salt); Homo sapiens, Plasmodium falciparum [Spacek 2017]
- ([3-(8-bromohypoxanthine-9-yl)-2-((2-phosphonoethoxy)methyl)propoxy]methyl)phosphonic acid (sodium salt); Homo sapiens, Plasmodium falciparum [Spacek 2017]
- ([3-(guanine-9-yl)-2-((2-phosphonoethoxy)-methyl)propoxy]methyl)phosphonic acid (sodium salt); Homo sapiens, Plasmodium falciparum [Spacek 2017]
- ([3-(hypoxanthine-9-yl)-2-((2-phosphonoethoxy)methyl)propoxy]methyl)phosphonic acid (sodium salt); Homo sapiens, Plasmodium falciparum [Spacek 2017]
- (R)-9-[2-(phosphonomethoxy)propyl]hypoxanthine; Plasmodium falciparum [Keough 2009]
- (R)-9-[3-hydroxy-2-(phosphonomethoxy)propyl]-8-bromoguanine; Homo sapiens, Plasmodium falciparum [Keough 2009]
- (R)-9-[3-hydroxy-2-(phosphonomethoxy)propyl]guanine (is toxic to cells and arrests cell growth); Homo sapiens, Plasmodium falciparum [Keough 2009]
- (S)-3-(guanin-9-yl)-pyrrolidin-N-ylacetylphosphonic acid; Homo sapiens, Plasmodium falciparum [Keough 2018]
- (S)-9-[2-(phosphonomethoxy)propyl]guanine; Homo sapiens, Plasmodium falciparum [Keough 2009]
- (S)-9-[2-(phosphonomethoxy)propyl]hypoxanthine; Homo sapiens, Plasmodium falciparum [Keough 2009]
- (S)-9-[3-hydroxy-2-(phosphonomethoxy)propyl]-8-azaguanine; Homo sapiens, Plasmodium falciparum [Keough 2009]
- (S)-9-[3-hydroxy-2-(phosphonomethoxy)propyl]-8-bromoguanine; Homo sapiens, Plasmodium falciparum [Keough 2009]
- (S)-9-[3-hydroxy-2-(phosphonomethoxy)propyl]guanine (is toxic to cells and arrests cell growth); Homo sapiens, Plasmodium falciparum [Keough 2009]
- 2-((2,3-dihydroxypropyl)(2-(hypoxanthin-9-yl)ethyl)-amino)ethyl phosphonate (weak inhibition); Escherichia coli [Eng 2016]
- 2-((2-(guanin-9-yl)ethyl)(2-((2-hydroxyethyl)((2-phosphonoethyl)amino)ethyl)amino)ethyl)phosphonic acid; Mycobacterium tuberculosis [Eng 2017]
- 2-(2-((2-(hypoxanthine-9-yl)ethyl)((2-phosphonoethyl)amino)ethyl)((2-phosphonoethyl)amino)ethyl)phosphonic acid; Mycobacterium tuberculosis [Eng 2017]
- 2-([3-(guanin-9-yl)-2-(2-bis(hydroxyphosphoryl)ethoxy)propoxy]ethyl)phosphonic acid; Mycobacterium tuberculosis [Eng 2017]
- 2-amino-6-mercaptopurine (competitive to hypoxanthine); Plasmodium chabaudi [Walter 1974]
- 3-((7-hydroxy-1H-pyrazolo[4,3-d]pyrimidin-3-yl)methylamino)propylphosphonate; Homo sapiens, Plasmodium falciparum [Clinch 2013]
- 4-(2-methyl-4-oxo-(3H) quinazolin-3-yl)-benzoic acid (4-formyl-benzylidene) hydrazide (78.12% inhibition at 0.25 mg/ml); Mycobacterium tuberculosis [Patel 2013]
- 4-(2-methyl-6,8-dibromo-4-oxo-(3H)quinazolin-3-yl)-benzoic acid (4-formyl-benzylidene) hydrazide (79.07% inhibition at 0.25 mg/ml); Mycobacterium tuberculosis [Patel 2013]
- 4-(2-methyl-6-bromo-4-oxo-(3H) quinazolin-3-yl)-benzoic acid (4-formyl-benzylidene) hydrazide (77.06% inhibition at 0.25 mg/ml); Mycobacterium tuberculosis [Patel 2013]
- 4-(2-phenyl-4-oxo-(3H) quinazolin-3-yl)-benzoic acid (4-formyl-benzylidene) hydrazide (79.42% inhibition at 0.25 mg/ml); Mycobacterium tuberculosis [Patel 2013]
- 4-(2-phenyl-6,8-dibromo-4-oxo-(3H)quinazolin-3-yl)-benzoic acid (4-formyl-benzylidene) hydrazide (79.71% inhibition at 0.25 mg/ml); Mycobacterium tuberculosis [Patel 2013]
- 4-(2-phenyl-6-bromo-4-oxo-(3H) quinazolin-3-yl)-benzoic acid (4-formyl-benzylidene) hydrazide (79.55% inhibition at 0.25 mg/ml); Mycobacterium tuberculosis [Patel 2013]
- 5-phospho-alpha-D-ribose 1-diphosphate (competitive against GMP; product inhibition); Giardia intestinalis [Page 1999]
- 5-phospho-alpha-D-ribose 1-diphosphate (competitive versus diphosphate and GMP or IMP); Trypanosoma cruzi [Wenck 2004]
- 5-phospho-alpha-D-ribose 1-diphosphate (product inhibition); Tritrichomonas suis [Munagala 1998a]
- 6-aminopurine nucleotides; Escherichia coli, Salmonella enterica subsp. enterica serovar Typhimurium [Hochstadt 1978]
- 6-Chloropurine; Plasmodium lophurae [Schimandle 1987]
- 6-Hydroxypurine nucleotides; Escherichia coli, Salmonella enterica subsp. enterica serovar Typhimurium [Hochstadt 1978]
- 6-Mercaptopurine (competitive to hypoxanthine); Plasmodium chabaudi [Walter 1974]
- 6-methylheptyl hydrogen {[2-(2-amino-6-oxo-1,6-dihydro-9H-purin-9-yl)ethoxy]methyl}phosphonate; Homo sapiens, Plasmodium falciparum [Keough 2009]
- 6-thioguanine (competitive to hypoxanthine); Plasmodium chabaudi, Saccharomyces cerevisiae [Walter 1974, Nussbaum 1981]
- 6-thioinosine; Plasmodium lophurae [Schimandle 1987]
- 9-[(N-phosphonoethyl-N-phosphonobutyl)-2-aminoethyl]hypoxanthine; Escherichia coli [Eng 2016]
- 9-[(N-phosphonoethyl-N-phosphonoethoxyethyl)-2-aminoethyl]-hypoxanthine; Escherichia coli [Eng 2016]
- 9-[(N-phosphonoethyl-N-phosphonomethoxyethyl)-2-aminoethyl]hypoxanthine; Escherichia coli [Eng 2016]
- 9-[(N-phosphonoethyl-N-phosphonomethyl)-2-aminoethyl]-hypoxanthine; Escherichia coli [Eng 2016]
- 9-[2-(2-phosphonoethoxy)ethyl]guanine; Homo sapiens, Plasmodium falciparum [Keough 2009]
- 9-[2-(2-phosphonoethoxy)ethyl]hypoxanthine; Homo sapiens, Plasmodium falciparum [Keough 2009]
- 9-[2-(phosphonomethoxy)-3-fluoro-propyl]guanine; Homo sapiens, Plasmodium falciparum [Keough 2009]
- 9-[2-(phosphonomethoxy)ethy]-8-hydroxyguanine; Homo sapiens, Plasmodium falciparum [Keough 2009]
- 9-[2-(phosphonomethoxy)ethyl]-6-thioguanine; Homo sapiens, Plasmodium falciparum [Keough 2009]
- 9-[2-(phosphonomethoxy)ethyl]-7-deaza-8-azahypoxanthine; Homo sapiens, Plasmodium falciparum [Keough 2009]
- 9-[2-(phosphonomethoxy)ethyl]-8-azaguanine; Homo sapiens, Plasmodium falciparum [Keough 2009]
- 9-[2-(phosphonomethoxy)ethyl]-8-bromoguanine; Homo sapiens, Plasmodium falciparum [Keough 2009]
- 9-[2-(phosphonomethoxy)ethyl]guanine (is toxic to cells and arrests cell growth); Homo sapiens, Plasmodium falciparum [Keough 2009]
- 9-beta-Arabinofuranosylhypoxanthine; Plasmodium lophurae [Schimandle 1987]
- 9-deazaguanine (uncompetitive inhibitor); Plasmodium falciparum [Roy 2015a]
- [(+/-)-2(R/S)-3-hydroxy-2-[([4-hydroxy-5H-pyrrolo[3,2-d]pyrimidin-7-yl]methyl)amino]propoxy]phosphonic acid; Homo sapiens, Plasmodium falciparum [Clinch 2013]
- [(+/-)-2(R/S)-[([2-chloro-4-hydroxy-5H-pyrrolo[3,2-d]pyrimidin-7-yl]methyl)amino]-3-hydroxypropoxy]phosphonic acid; Homo sapiens, Plasmodium falciparum [Clinch 2013]
- [(1S)-1-hydroxy-2-[[(3R,4R)-4-(6-oxo-1,6-dihydro-9H-purin-9-yl)-1-(phosphonoacetyl)pyrrolidin-3-yl]oxy]ethyl]phosphonic acid; Homo sapiens, Plasmodium falciparum [Keough 2018]
- [(2R)-2-[([2-amino-4-hydroxy-5H-pyrrolo[3,2-d]pyrimidin-7-yl]methyl)amino]-3-hydroxypropoxy]phosphonic acid; Homo sapiens, Plasmodium falciparum [Clinch 2013]
- [(2R)-3-hydroxy-2-[([4-hydroxy-5H-pyrrolo[3,2-d]pyrimidin-7-yl]methyl)amino]propoxy]phosphonic acid; Homo sapiens, Plasmodium falciparum [Clinch 2013]
- [(2S)-2-[([2-amino-4-hydroxy-5H-pyrrolo[3,2-d]pyrimidin-7-yl]methyl)amino]-3-hydroxypropoxy]phosphonic acid; Homo sapiens, Plasmodium falciparum [Clinch 2013]
- [(2S,3R)-2,4-dihydroxy-3-[([4-hydroxy-5H-pyrrolo[3,2-d]pyrimidin-7-yl]methyl)amino]butoxy]phosphonic acid; Homo sapiens, Plasmodium falciparum [Clinch 2013]
- [(3R)-4-hydroxy-3-[([4-hydroxy-5H-pyrrolo[3,2-d]pyrimidin-7-yl]methyl)amino]butyl]phosphonic acid; Homo sapiens, Plasmodium falciparum [Clinch 2013]
- [(3S)-1,1-difluoro-4-hydroxy-3-[([4-hydroxy-5H-pyrrolo[3,2-d]pyrimidin-7-yl]methyl)amino]butyl]phosphonic acid; Homo sapiens, Plasmodium falciparum [Clinch 2013]
- [(3S)-3-[([2-amino-4-hydroxy-5H-pyrrolo[3,2-d]pyrimidin-7-yl]methyl)amino]-1,1-difluoro-4-hydroxybutyl]phosphonic acid; Homo sapiens, Plasmodium falciparum [Clinch 2013]
- [(3S)-4-hydroxy-3-[([4-hydroxy-5H-pyrrolo[3,2-d]pyrimidin-7-yl]methyl)amino]butyl]phosphonic acid; Homo sapiens, Plasmodium falciparum [Clinch 2013]
- [(3S)-4-hydroxy-3-[[(4-oxo-4,5-dihydro-3H-pyrrolo[3,2-d]pyrimidin-7-yl)methyl]amino]butyl]phosphonic acid (competitive. 592fold lower affinity for human enzyme); Plasmodium falciparum [Hazleton 2012]
- [2-([2-(2-amino-6-oxo-1,6-dihydro-9H-purin-9-yl)ethyl][2-[(2-hydroxyethyl)(2-phosphonoethyl)amino]ethyl]amino)ethyl]phosphonic acid; Mycolicibacterium smegmatis [Knejzlik 2020]
- [2-[(2-[4-hydroxy-5H-pyrrolo[3,2-d]pyrimidin-7-yl]ethyl)amino]ethyl]phosphonic acid; Homo sapiens, Plasmodium falciparum [Clinch 2013]
- [2-[(2-hydroxyethyl)(2-[[2-(6-oxo-1,6-dihydro-9H-purin-9-yl)ethyl](2-phosphonoethyl)amino]ethyl)amino]ethyl]phosphonic acid; Mycolicibacterium smegmatis [Knejzlik 2020]
- [2-[([4-hydroxy-5H-pyrrolo[3,2-d]pyrimidin-7-yl]methyl)amino]ethoxy]phosphonic acid; Homo sapiens, Plasmodium falciparum [Clinch 2013]
- [2-hydroxy-3-[([4-hydroxy-5H-pyrrolo[3,2-d]pyrimidin-7-yl]methyl)amino]propyl] phosphonic acid; Homo sapiens, Plasmodium falciparum [Clinch 2013]
- [3-(6-oxo-1,6-dihydro-9H-purin-9-yl)propyl]phosphonic acid (a competitive inhibitor); Trypanosoma brucei brucei [Teran 2016]
- [3-(guanine-9-yl)-2-((2-phosphonoethoxy)methyl)propoxy]methylphosphonic acid; Plasmodium falciparum [Spacek 2017]
- [3-(guanine-9-yl)-2-((2-phosphonoethoxy)methyl)propoxy]methylphosphonic acid (structure bound in the active site of human HGPRT (PDB ID 4IJQ), molecular docking. The crystal structure shows that a magnesium ion is coordinated to one of the sulfate oxygen atoms and one of the phosphonate oxygen atoms of the inhibitor); Homo sapiens [Spacek 2017]
- [3-[(2-[4-hydroxy-5H-pyrrolo[3,2-d]pyrimidin-7-yl]ethyl)amino]propyl]phosphonic acid; Homo sapiens, Plasmodium falciparum [Clinch 2013]
- [3-hydroxy-2-[([4-hydroxy-5H-pyrrolo[3,2-d]pyrimidin-7-yl]methyl)amino]-2-(hydroxymethyl)propoxy]phosphonic acid; Homo sapiens, Plasmodium falciparum [Clinch 2013]
- [3R,4R]-4-guanin-9-yl-3-((S)-2-hydroxy-2-phosphonoethyl)oxy-1-N-(phosphonopropionyl)pyrrolidine; Homo sapiens, Plasmodium falciparum [Keough 2018]
- [4-(2-amino-6-oxo-1,6-dihydro-9H-purin-9-yl)butyl]phosphonic acid (a competitive inhibitor); Trypanosoma brucei brucei [Teran 2016]
- [4-(6-oxo-1,6-dihydro-9H-purin-9-yl)butyl]phosphonic acid (a competitive inhibitor, enzyme binding structure analysis, crystal structure, overview. In the complex with the inhibitor there is no association with K145 located away from the purine base and the base itself rotated slightly compared to when GMP is bound, such that the distance between the 6-oxo group and this lysine is 3.9 A at its closest approach. A sulfate ion is also observed in the active site, and is located in the diphosphate binding pocket where it interacts with the amide nitrogen of G55, the side-chain of R179 and one magnesium ion. A second magnesium is located between E113 and D114, which is a Mg2+ binding site in the 6-oxopurine PRTs); Trypanosoma brucei brucei [Teran 2016]
- [5-(2-amino-6-oxo-1,6-dihydro-9H-purin-9-yl)pentyl]phosphonic acid (a competitive inhibitor); Trypanosoma brucei brucei [Teran 2016]
- [5-(6-oxo-1,6-dihydro-9H-purin-9-yl)pentyl]phosphonic acid (a competitive inhibitor, enzyme binding structure analysis, crystal structure, overview); Trypanosoma brucei brucei [Teran 2016]
- [6-(2-amino-6-oxo-1,6-dihydro-9H-purin-9-yl)hexyl]phosphonic acid (a competitive inhibitor, enzyme binding structure analysis, crystal structure, overview); Trypanosoma brucei brucei [Teran 2016]
- [6-(6-oxo-1,6-dihydro-9H-purin-9-yl)hexyl]phosphonic acid (a competitive inhibitor); Trypanosoma brucei brucei [Teran 2016]
- [[([4-hydroxy-5H-pyrrolo[3,2-d]pyrimidin-7-yl]methyl)amino]butyl]phosphonic acid; Homo sapiens, Plasmodium falciparum [Clinch 2013]
- [[([4-hydroxy-5H-pyrrolo[3,2-d]pyrimidin-7-yl]methyl)amino]ethyl]phosphonic acid; Homo sapiens, Plasmodium falciparum [Clinch 2013]
- [[([4-hydroxy-5H-pyrrolo[3,2-d]pyrimidin-7-yl]methyl)amino]methyl]phosphonic acid; Homo sapiens, Plasmodium falciparum [Clinch 2013]
- [[([4-hydroxy-5H-pyrrolo[3,2-d]pyrimidin-7-yl]methyl)amino]pentyl]phosphonic acid; Homo sapiens, Plasmodium falciparum [Clinch 2013]
- [[([4-hydroxy-5H-pyrrolo[3,2-d]pyrimidin-7-yl]methyl)amino]propyl]phosphonic acid; Homo sapiens, Plasmodium falciparum [Clinch 2013]
- [[2-[(6-oxo-1,6-dihydro-9H-purin-9-yl)methyl]propane-1,3-diyl]bis(oxymethylene)]bis(phosphonic acid); Escherichia coli, Homo sapiens, Plasmodium falciparum [Eng 2016, Spacek 2017]
- [[[(4-oxo-4,5-dihydro-3H-pyrrolo[3,2-d]pyrimidin-7-yl)methyl]azanediyl]di(propane-3,1-diyl)]bis(phosphonic acid); Escherichia coli [Eng 2016]
- acyclic nucleoside phosphonates (analogues of the nucleotide reaction product, comprising a purine base joined by a linker to a phosphonate moiety, inhibitor design and potencies, overview. Selectivity for the parasite enzyme of up to 58 compared to the Homo sapiens enzyme, overview, design of potent and selective acyclic nucleoside phosphonates inhibitors of Plasmodium falciparum HGXPRT as antimalarial drug leads); Plasmodium falciparum [Keough 2009]
- acyclic nucleoside phosphonates (analogues of the nucleotide reaction product, comprising a purine base joined by a linker to a phosphonate moiety, inhibitor design and potencies, overview. The inhibitors are selectivity for the enzyme of the human parasite Plasmodium falciparum, up to factor 58, compared to the human enzyme, overview); Homo sapiens [Keough 2009]
- adenine; Saccharomyces cerevisiae [Nussbaum 1981]
- adenine (no inhibition); Cryptosporidium parvum [Doyle 1998]
- ADP; Tritrichomonas suis [Munagala 1998b]
- AMP; Schizosaccharomyces pombe [Nagy 1977]
- AMP (mutant K134S, competitive); Tritrichomonas suis [Munagala 1998b]
- AMP (no inhibition); Cricetulus griseus [Olsen 1974]
- ATP; Streptomyces cyanogenus [Ohe 1980]
- Azaguanine; Plasmodium lophurae [Schimandle 1987]
- Ba2+; Artemia sp. [Montero 1991]
- Ba2+ (strong); Escherichia coli, Salmonella enterica subsp. enterica serovar Typhimurium [Hochstadt 1978]
- Ca2+ (strong); Artemia sp., Escherichia coli, Salmonella enterica subsp. enterica serovar Typhimurium [Montero 1991, Hochstadt 1978]
- CDP; Schizosaccharomyces pombe [Nagy 1977]
- cyclic (R)-9-[3-hydroxy-2-(phosphonomethoxy)propyl]guanine (is toxic to cells and arrests cell growth); Homo sapiens, Plasmodium falciparum [Keough 2009]
- cyclic (S)-9-[3-hydroxy-2-(phosphonomethoxy)propyl]guanine (is toxic to cells and arrests cell growth); Homo sapiens, Plasmodium falciparum [Keough 2009]
- diethyl (2S,15S)-2,15-dibenzyl-4,13-bis[[(2S)-1-ethoxy-1-oxo-3-phenylpropan-2-yl]amino]-4,13-dioxo-8-[(4-oxo-3,4-dihydro-7H-pyrrolo[2,3-d]pyrimidin-7-yl)methyl]-6,10-dioxa-3,14-diaza-4lambda5,13lambda5-diphosphahexadecane-1,16-dioate (prodrug); Homo sapiens, Plasmodium falciparum [Spacek 2017]
- diethyl (2S,15S)-2,15-dibenzyl-4,13-bis[[(2S)-1-ethoxy-1-oxo-3-phenylpropan-2-yl]amino]-4,13-dioxo-8-[(6-oxo-1,6-dihydro-9H-purin-9-yl)methyl]-6,10-dioxa-3,14-diaza-4lambda5,13lambda5-diphosphahexadecane-1,16-dioate (prodrug); Homo sapiens, Plasmodium falciparum [Spacek 2017]
- diethyl (2S,15S)-2,15-dibenzyl-8-[(8-bromo-6-oxo-1,6-dihydro-9H-purin-9-yl)methyl]-4,13-bis[[(2S)-1-ethoxy-1-oxo-3-phenylpropan-2-yl]amino]-4,13-dioxo-6,10-dioxa-3,14-diaza-4lambda5,13lambda5-diphosphahexadecane-1,16-dioate (prodrug); Homo sapiens, Plasmodium falciparum [Spacek 2017]
- diethyl (2S,15S)-4,13-bis[[(2S)-1-ethoxy-1-oxo-4-phenylbutan-2-yl]amino]-4,13-dioxo-8-[(6-oxo-1,6-dihydro-9H-purin-9-yl)methyl]-2,15-bis(2-phenylethyl)-6,10-dioxa-3,14-diaza-4lambda5,13lambda5-diphosphahexadecane-1,16-dioate; Homo sapiens, Plasmodium falciparum [Spacek 2017]
- diethyl (2S,15S)-8-[(2-amino-4-oxo-3,4-dihydro-7H-pyrrolo[2,3-d]pyrimidin-7-yl)methyl]-2,15-dibenzyl-4,13-bis[[(2S)-1-ethoxy-1-oxo-3-phenylpropan-2-yl]amino]-4,13-dioxo-6,10-dioxa-3,14-diaza-4lambda5,13lambda5-diphosphahexadecane-1,16-dioate (prodrug); Homo sapiens, Plasmodium falciparum [Spacek 2017]
- diethyl (2S,15S)-8-[(2-amino-6-oxo-1,6-dihydro-9H-purin-9-yl)methyl]-2,15-dibenzyl-4,13-bis[[(2S)-1-ethoxy-1-oxo-3-phenylpropan-2-yl]amino]-4,13-dioxo-6,10-dioxa-3,14-diaza-4lambda5,13lambda5-diphosphahexadecane-1,16-dioate (prodrug); Homo sapiens, Plasmodium falciparum [Spacek 2017]
- diethyl (2S,15S)-8-[(2-amino-6-oxo-1,6-dihydro-9H-purin-9-yl)methyl]-2,15-dibenzyl-4,13-bis[[(2S)-1-ethoxy-1-oxo-3-phenylpropan-2-yl]amino]-4,13-dioxo-7,10-dioxa-3,14-diaza-4lambda5,13lambda5-diphosphahexadecane-1,16-dioate (prodrug); Homo sapiens, Plasmodium falciparum [Spacek 2017]
- diethyl (2S,15S)-8-[(2-amino-6-oxo-1,6-dihydro-9H-purin-9-yl)methyl]-4,13-bis[[(2S)-1-ethoxy-1-oxo-4-phenylbutan-2-yl]amino]-4,13-dioxo-2,15-bis(2-phenylethyl)-6,10-dioxa-3,14-diaza-4lambda5,13lambda5-diphosphahexadecane-1,16-dioate; Homo sapiens, Plasmodium falciparum [Spacek 2017]
- diethyl (2S,15S)-8-[(2-amino-8-bromo-6-oxo-1,6-dihydro-9H-purin-9-yl)methyl]-2,15-dibenzyl-4,13-bis[[(2S)-1-ethoxy-1-oxo-3-phenylpropan-2-yl]amino]-4,13-dioxo-7,10-dioxa-3,14-diaza-4lambda5,13lambda5-diphosphahexadecane-1,16-dioate (prodrug); Homo sapiens, Plasmodium falciparum [Spacek 2017]
- diethyl dicarbonate (alkylation of Arg155, complete inactivation at pH 9.0, pH dependent); Leishmania donovani [Jardim 1997]
- diphosphate; Schizosaccharomyces pombe, Leishmania donovani [Nagy 1977, Allen 1989]
- diphosphate (competitive versus 5-phospho-alpha-D-ribose 1-diphosphate, uncompetitive versus hypoxanthine or guanine); Trypanosoma cruzi [Wenck 2004]
- diphosphate (product inhibition); Tritrichomonas suis [Munagala 1998a]
- EDTA; Streptomyces cyanogenus, Plasmodium falciparum [Ohe 1980, Mbewe 2007]
- GDP; Schizosaccharomyces pombe, Streptomyces cyanogenus [Nagy 1977, Ohe 1980]
- GMP; Schizosaccharomyces pombe, Leishmania donovani, Streptomyces cyanogenus, Trypanosoma brucei brucei [Nagy 1977, Allen 1989, Ohe 1980, Teran 2016]
- GMP (0.3 mM, 50% inhibition of guanine phosphoribosyltransferase activity); Methanococcus voltae [Bowen 1996]
- GMP (competitive against 5-phospho-alpha-D-ribose 1-diphosphate; product inhibition); Giardia intestinalis [Page 1999]
- GMP (competitive inhibitor); Escherichia coli [Eng 2016]
- GMP (competitive inhibitor with respect to guanine, xanthine, and 5-phospho-alpha-D-ribose 1-diphosphate); Plasmodium falciparum [Roy 2015a]
- GMP (competitive versus 5-phospho-alpha-D-ribose 1-diphosphate, noncompetitive versus guanine); Trypanosoma cruzi [Wenck 2004]
- GMP (mixed inhibition); Artemia sp. [Montero 1991]
- GMP (product inhibition); Cricetulus griseus, Tritrichomonas suis [Olsen 1974, Munagala 1998a]
- GTP; Schizosaccharomyces pombe, Leishmania donovani, Streptomyces cyanogenus [Nagy 1977, Allen 1989, Ohe 1980]
- guanine (0.06 mM, 50% inhibition of hypoxanthine phosphoribosyltransferase activity); Methanococcus voltae [Bowen 1996]
- guanine (competitive); Cryptosporidium parvum [Doyle 1998]
- guanine (competitve against hypoxanthine); Saccharomyces cerevisiae [Schmidt 1979, Nussbaum 1981]
- guanine (substrate inhibition); Artemia sp. [Montero 1991]
- guanine ribose 5'-phosphate; Homo sapiens, Plasmodium falciparum [Keough 2009]
- Hg2+ (complete inhibition at 3 mM after 3 min at 0°C); Homo sapiens, Plasmodium falciparum [Keough 1999]
- hypoxanthine (0.16 mM, 50% inhibition of guanine phosphoribosyltransferase activity); Methanococcus voltae [Bowen 1996]
- hypoxanthine (competitive); Cryptosporidium parvum [Doyle 1998]
- hypoxanthine (competitive against guanine); Saccharomyces cerevisiae [Schmidt 1979]
- hypoxanthine (substrate inhibition); Artemia sp. [Montero 1991]
- hypoxanthine ribose 5'-phosphate; Homo sapiens, Plasmodium falciparum [Keough 2009]
- IDP; Schizosaccharomyces pombe, Streptomyces cyanogenus [Nagy 1977, Ohe 1980]
- immucillin-G 5'-phosphate (active site contacts in the HGPRT/immucillin-G 5'-phosphate/diphosphate complex, overview); Homo sapiens [Deng 2010]
- immucillin-H (transition state analogue, binds tightly to the active site, inhibition mechanism and kinetics); Tritrichomonas suis [Sauve 2003]
- immucillin-H 5'-phosphate (5'-phosphate binding structure on HGPRT, overview); Homo sapiens [Deng 2010]
- immucillin-H 5'-phosphate (transition state analogue, binds tightly to the active site, inhibition mechanism and kinetics); Tritrichomonas suis [Sauve 2003]
- IMP; Schizosaccharomyces pombe, Streptomyces cyanogenus, Trypanosoma brucei brucei [Nagy 1977, Ohe 1980, Teran 2016]
- IMP (competitive inhibitor); Escherichia coli [Eng 2016]
- IMP (competitive versus 5-phospho-alpha-D-ribose 1-diphosphate, noncompetitive versus hypoxanthine); Trypanosoma cruzi [Wenck 2004]

References:
[Walter 1974] Walter, R.D.; Koenigk, E. Hypoxanthine-guanine phosphoribosyltransferase and adenine phosphoribosyltransferase from Plasmodium chabaudi, purification and properties (1974), Tropenmed. Parasitol., 25, 227-235.
[Nagy 1977] Nagy, M.; Ribet, A.M. Purification and comparative study of adenine and guanine phosphoribosyltransferases from Schizosaccharomyces pombe (1977), Eur. J. Biochem., 77, 77-85.
[Montero 1991] Montero, C.; Llorente, P. Artemia purine phosphoribosyltransferases. Purification and characterization (1991), Biochem. J., 275, 327-334.
[Allen 1989] Allen, T.; Henschel, E.V.; Coons, T.; Cross, L.; Conley, J.; Ullman, B. Purification and characterization of the adenine phosphoribosyltransferase and hypoxanthine-guanine phosphoribosyltransferase activities from Leishmania donovani (1989), Mol. Biochem. Parasitol., 33, 273-281.
[Schimandle 1987] Schimandle, C.M.; Mole, L.A.; Sherman, I.W. Purification of hypoxanthine-guanine phosphoribosyltransferase of Plasmodium lophurae (1987), Mol. Biochem. Parasitol., 23, 39-45.
[Hochstadt 1978] Hochstadt, J. Hypoxanthine phosphoribosyltransferase and guanine phosphoribosyltransferase from enteric bacteria (1978), Methods Enzymol., 51, 549-558.
[Ohe 1980] Ohe, T.; Watanabe, Y. Purification and properties of hypoxanthine phosphoribosyltransferase from Streptomyces cyanogenus (1980), Agric. Biol. Chem., 44, 1999-2006.
[Schmidt 1979] Schmidt, R.; Wiegand, H.; Reichert, U. Purification and characterization of the hypoxanthine-guanine phosphoribosyltransferase from Saccharomyces cerevisiae (1979), Eur. J. Biochem., 93, 355-361.
[Olsen 1974] Olsen, A.S.; Milman, G. Chinese hamster hypoxanthine-guanine phosphoribosyltransferase. Purification, structural, and catalytic properties (1974), J. Biol. Chem., 249, 4030-4037.
[Miller 1972] Miller, R.L.; Ramsey, G.A.; Krenitsky, T.A.; Elion, G.B. Guanine phosphoribosyltransferase from Escherichia coli, specificity and properties (1972), Biochemistry, 11, 4723-4731.
[Nussbaum 1981] Nussbaum, R.L.; Caskey, C.T. Purification and characterization of hypoxanthine-guanine phosphoribosyltransferase from Saccharomyces cerevisiae (1981), Biochemistry, 20, 4584-4590.
[Jardim 1997] Jardim, A.; Ullman, B. The conserved serine-tyrosine dipeptide in Leishmania donovani hypoxanthine-guanine phosphoribosyltransferase is essential for catalytic activity (1997), J. Biol. Chem., 272, 8967-8973.
[Munagala 1998a] Munagala, N.R.; Chin, M.S.; Wang, C.C. Steady-state kinetics of the hypoxanthine-guanine-xanthine phosphoribosyltransferase from Tritrichomonas foetus: the role of threonine-47 (1998), Biochemistry, 37, 4045-4051.
[Doyle 1998] Doyle, P.S.; Kanaani, J.; Wang, C.C. Hypoxanthine, guanine, xanthine phosphoribosyltransferase activity in Cryptosporidium parvum (1998), Exp. Parasitol., 89, 9-15.
[Munagala 1998b] Munagala, N.R.; Wang, C.C. Altering the purine specificity of hypoxanthine-guanine-xanthine phosphoribosyltransferase from Tritrichomonas foetus by structure-based point mutations in the enzyme protein (1998), Biochemistry, 37, 16612-16619.
[Keough 1999] Keough, D.T.; Ng, A.L.; Winzor, D.J.; Emmerson, B.T.; de Jersey, J. Purification and characterization of Plasmodium falciparum hypoxanthine-guanine-xanthine phosphoribosyltransferase and comparison with the human enzyme (1999), Mol. Biochem. Parasitol., 98, 29-41.
[Page 1999] Page, J.P.; Munagala, N.R.; Wang, C.C. Point mutations in the guanine phosphoribosyltransferase from Giardia lamblia modulate pyrophosphate binding and enzyme catalysis (1999), Eur. J. Biochem., 259, 565-571.
[Sauve 2003] Sauve, A.A.; Cahill, S.M.; Zech, S.G.; Basso, L.A.; Lewandowicz, A.; Santos, D.S.; Grubmeyer, C.; Evans, G.B.; Furneaux, R.H.; Tyler, P.C.; McDermott, A.; Girvin, M.E.; Schramm, V.L. Ionic States of Substrates and Transition State Analogues at the Catalytic Sites of N-Ribosyltransferases (2003), Biochemistry, 42, 5694-5705.
[Wenck 2004] Wenck, M.A.; Medrano, F.J.; Eakin, A.E.; Craig, S.P. Steady-state kinetics of the hypoxanthine phosphoribosyltransferase from Trypanosoma cruzi (2004), Biochim. Biophys. Acta, 1700, 11-18.
[Raman 2005] Raman, J.; Ashok, C.S.; Subbayya, S.I.; Anand, R.P.; Selvi, S.T.; Balaram, H. Plasmodium falciparum hypoxanthine guanine phosphoribosyltransferase. Stability studies on the product-activated enzyme (2005), FEBS J., 272, 1900-1911.
[Mbewe 2007] Mbewe, B.; Chibale, K.; McIntosh, D.B. Purification of human malaria parasite hypoxanthine guanine xanthine phosphoribosyltransferase (HGXPRT) using immobilized Reactive Red 120 (2007), Protein Expr. Purif., 52, 153-158.
[Deng 2010] Deng, H.; Callender, R.; Schramm, V.L.; Grubmeyer, C. Pyrophosphate activation in hypoxanthine-guanine phosphoribosyltransferase with transition state analogue (2010), Biochemistry, 49, 2705-2714.
[Keough 2009] Keough, D.T.; Hockova, D.; Holy, A.; Naesens, L.M.; Skinner-Adams, T.S.; Jersey, J.; Guddat, L.W. Inhibition of hypoxanthine-guanine phosphoribosyltransferase by acyclic nucleoside phosphonates: a new class of antimalarial therapeutics (2009), J. Med. Chem., 52, 4391-4399.
[Hazleton 2012] Hazleton, K.Z.; Ho, M.C.; Cassera, M.B.; Clinch, K.; Crump, D.R.; Rosario, I.; Merino, E.F.; Almo, S.C.; Tyler, P.C.; Schramm, V.L. Acyclic immucillin phosphonates: second-generation inhibitors of Plasmodium falciparum hypoxanthine-guanine-xanthine phosphoribosyltransferase (2012), Chem. Biol., 19, 721-730.
[Hansen 2014] Hansen, M.R.; Jensen, K.S.; Rasmussen, M.S.; Christoffersen, S.; Kadziola, A.; Jensen, K.F. Specificities and pH profiles of adenine and hypoxanthine-guanine-xanthine phosphoribosyltransferases (nucleotide synthases) of the thermoacidophile archaeon Sulfolobus solfataricus (2014), Extremophiles, 18, 179-187.
[Bowen 1996] Bowen, T.L.; Lin, W.C.; Whitman, W.B. Characterization of guanine and hypoxanthine phosphoribosyltransferases in Methanococcus voltae (1996), J. Bacteriol., 178, 2521-2526.
[Clinch 2013] Clinch, K.; Crump, D.R.; Evans, G.B.; Hazleton, K.Z.; Mason, J.M.; Schramm, V.L.; Tyler, P.C. Acyclic phosph(on)ate inhibitors of Plasmodium falciparum hypoxanthine-guanine-xanthine phosphoribosyltransferase (2013), Bioorg. Med. Chem., 21, 5629-5646.
[Patel 2013] Patel, M.B.; Kumar, S.P.; Valand, N.N.; Jasrai, Y.T.; Menon, S.K. Synthesis and biological evaluation of cationic fullerene quinazolinone conjugates and their binding mode with modeled Mycobacterium tuberculosis hypoxanthine-guanine phosphoribosyltransferase enzyme (2013), J. Mol. Model., 19, 3201-3217.
[Roy 2015a] Roy, S.; Nagappa, L.K.; Prahladarao, V.S.; Balaram, H. Kinetic mechanism of Plasmodium falciparum hypoxanthine-guanine-xanthine phosphoribosyltransferase (2015), Mol. Biochem. Parasitol., 204, 111-120.
[Roy 2015b] Roy, S.; Karmakar, T.; Prahlada Rao, V.S.; Nagappa, L.K.; Balasubramanian, S.; Balaram, H. Slow ligand-induced conformational switch increases the catalytic rate in Plasmodium falciparum hypoxanthine guanine xanthine phosphoribosyltransferase (2015), Mol. Biosyst., 11, 1410-1424.
[Keough 2018] Keough, D.T.; Rejman, D.; Pohl, R.; Zbornikova, E.; Hockova, D.; Croll, T.; Edstein, M.D.; Birrell, G.W.; Chavchich, M.; Naesens, L.M.J.; Pierens, G.K.; Brereton, I.M.; Guddat, L.W. Design of Plasmodium vivax hypoxanthine-guanine phosphoribosyltransferase inhibitors as potential antimalarial therapeutics (2018), ACS Chem. Biol., 13, 82-90 .
[Eng 2017] Eng, W.S.; Keough, D.T.; Hockova, D.; Winzor, D.J.; Guddat, L.W. Oligomeric state of hypoxanthine-guanine phosphoribosyltransferase from Mycobacterium tuberculosis (2017), Biochimie, 135, 6-14 .
[Opoku 2019] Opoku, F.; Govender, P.P.; Pooe, O.J.; Simelane, M.B.C. Evaluating iso-mukaadial acetate and ursolic acid acetate as Plasmodium falciparum hypoxanthine-guanine-xanthine phosphoribosyltransferase inhibitors (2019), Biomolecules, 9, 861 .
[Eng 2016] Eng, W.; Hockova, D.; Spacek, P.; Baszczynski, O.; Janeba, Z.; Naesens, L.; Keough, D.; Guddat, L. Crystal structures of acyclic nucleoside phosphonates in complex with Escherichia coli hypoxanthine phosphoribosyltransferase (2016), ChemistrySelect, 1, 6267-6276 .
[Knejzlik 2020] Knejzlik, Z.; Herkommerova, K.; Hockova, D.; Pichova, I. Hypoxanthine-guanine phosphoribosyltransferase is dispensable for Mycobacterium smegmatis viability (2020), J. Bacteriol., 202, e00710-19 .
[Spacek 2017] Spacek, P.; Keough, D.T.; Chavchich, M.; Dracinsky, M.; Janeba, Z.; Naesens, L.; Edstein, M.D.; Guddat, L.W.; Hockova, D. Synthesis and evaluation of asymmetric acyclic nucleoside bisphosphonates as inhibitors of Plasmodium falciparum and human hypoxanthine-guanine-(xanthine) phosphoribosyltransferase (2017), J. Med. Chem., 60, 7539-7554 .
[Roy 2016] Roy, S.; Karmakar, T.; Nagappa, L.K.; Prahlada Rao, V.S.; Balasubramanian, S.; Balaram, H. Role of W181 in modulating kinetic properties of Plasmodium falciparum hypoxanthine guanine xanthine phosphoribosyltransferase (2016), Proteins, 84, 1658-1669 .
[Teran 2016] Teran, D.; Hockova, D.; Cesnek, M.; Zikova, A.; Naesens, L.; Keough, D.T.; Guddat, L.W. Crystal structures and inhibition of Trypanosoma brucei hypoxanthine-guanine phosphoribosyltransferase (2016), Sci. Rep., 6, 35894 .